Pathway figure: NADH/NAD+ Redox Imbalance and Diabetic Kidney Disease
Paper: NADH/NAD+ Redox Imbalance and Diabetic Kidney Disease. Liang-Jun Yan. Biomolecules. 2021 May;11(5):730. PMC8153586, F1

Caption: The conventional metabolic pathways that generate NADH from NAD+. Shown are the glycolytic pathway, fatty acid oxidation, and the Krebs cycle. These are the major pathways that store electrons in NADH by breaking the chemical bonds in dietary components including glucose, fatty acids. Enzymes involved in direct production of NADH are also indicated in the diagram.
